Compound: Gnidicin
KEGG compound C09095

Properties
Formula: C36H36O10
Exact mass: 628.2308
Mol weight: 628.66

Classification
Phytochemical compounds > Terpenoids > Diterpenoids (C20) > Daphnanes

Cross-references
CAS: 55319-39-6
PubChem: 11287
ChEBI: 5512
KNApSAcK: C00003430
J-GLOBAL: J13.225J
